Pathway figure: Biosynthetic pathway to validamycin A and characterization of VldB, VldE, and VldH
Paper: PMC3162038
Candidate Homo sapiens genes, from OCR of the figure and alias matching: MAX, SAMD9L, PNP
